# fbar actin dynamics endocytosis
Organism: Homo sapiens
Source: HGNC, functional category of intercellular communication
Parent category: intracellular intercellular related

Members (23):
1. ARHGAP4, ARHGAP45, FCHO1, FCHO2, FCHSD1, FCHSD2, FER, FES, FNBP1, FNBP1L, GAS7, NOSTRIN, PACSIN1, PACSIN2, PACSIN3, PSTPIP1, PSTPIP2, SRGAP1, SRGAP2, SRGAP2B, SRGAP2C, SRGAP3, TRIP10